A drug

Properties:
* Source: Syzygium aromaticum
* Component: Eugenol, Acetyleugenol, Chavicol, alpha-Caryophyllene, beta-Caryophyllene, Humulene, Stigmasterol, Sitosterol, Campesterol glucoside, Eugenoside I, II, Eugeniin, 1-Desgalloyleugeniin, 2-Desgalloyleugeniin, Higenamine, Rhamnetin, Kaempferol, Oleanolic acid, Tannin, wax

Efficacy:
* Analgesic, Anesthetic (local), Antiviral

This drug is Clove oil (JP18/NF).
KEGG drug D06823

Classification:
* Classification of Japanese OTC drugs > Agents for dental and stomatological use > 75 Toothache and pyorrhea remedies
* Risk category of Japanese OTC drugs > Third-class OTC drugs > Crude drugs > Clove oil
* Crude drugs > Dicot plants: rosids > Myrtaceae (myrtle family)
* Drugs listed in the Japanese Pharmacopoeia > Crude drugs

Comment:
* Myrtaceae (myrtle family) Clove essential oil
* Major component: Eugeniin
* Component of Palpack V (TN), Surgicalpack N (TN)
* Product (mixture): D04873<JP>

Cross-references:
* CAS: 8000-34-8
* PubChem: 47208473
